Protoporphyrin-IX biosynthesis in Escherichia coli (strain SMS-3-5 / SECEC)

Class: Porphyrin-containing compound metabolism

Sub-pathway: 5-aminolevulinate from L-glutamyl-tRNA(Glu)
Step 1 of 2: Glutamyl-tRNA reductase, gene hemA (EcSMS35_1932), UniProt B1LH90, EC 1.2.1.70
  (S)-4-amino-5-oxopentanoate + tRNA(Glu) + NADP(+) = L-glutamyl-tRNA(Glu) + NADPH + H(+) [RHEA:12344]
  Function: Catalyzes the NADPH-dependent reduction of glutamyl-tRNA(Glu) to glutamate 1-semialdehyde (GSA).
  Evidence for the pathway: by sequence model
Step 2 of 2: Glutamate-1-semialdehyde 2,1-aminomutase, gene hemL (EcSMS35_0166), UniProt B1LGV7, EC 5.4.3.8
  (S)-4-amino-5-oxopentanoate = 5-aminolevulinate [RHEA:14265]
  Cofactors: pyridoxal 5'-phosphate
  Location: Cytoplasm
  Evidence for the pathway: by sequence model

Sub-pathway: coproporphyrinogen-III from 5-aminolevulinate
Step 4 of 4: Uroporphyrinogen decarboxylase, gene hemE (EcSMS35_4445), UniProt B1LNU9, EC 4.1.1.37
  uroporphyrinogen III + 4 H(+) = coproporphyrinogen III + 4 CO2 [RHEA:19865]
  Location: Cytoplasm
  Evidence for the pathway: by sequence model

Sub-pathway: protoporphyrinogen-IX from coproporphyrinogen-III (O2 route)
Step 1 of 1: Oxygen-dependent coproporphyrinogen-III oxidase, gene hemF (EcSMS35_2591), UniProt B1LMN0, EC 1.3.3.3
  coproporphyrinogen III + O2 + 2 H(+) = protoporphyrinogen IX + 2 CO2 + 2 H2O [RHEA:18257]
  Cofactors: Mn(2+)
  Location: Cytoplasm
  Evidence for the pathway: by sequence model
